A compound

[Properties]
  Formula: C17H27N3O16P2
  Exact mass: 591.0867
  Mol weight: 591.35

[Reactions]
  UDP-2-acetamido-4-dehydro-2,6-dideoxyglucose <=> this compound (R12555)

[Pathways]
  O-Antigen nucleotide sugar biosynthesis (map00541)
  Metabolic pathways (map01100)
  Biosynthesis of nucleotide sugars (map01250)

[Modules]
  UDP-D-FucNAc biosynthesis, UDP-GlcNAc => this compound (M01032)

[Classification]
  Nucleotide sugars [br08020.html] > Monosaccharides vs nucleotides

The compound described above: UDP-2-acetamido-2,6-dideoxy-alpha-D-galactose
KEGG compound C22261
Also called: UDP-N-acetyl-alpha-D-fucosamine; UDP-D-FucNAc
